Calvin cycle in Pelodictyon phaeoclathratiforme (strain DSM 5477 / BU-1)

Class: Carbohydrate biosynthesis

Member: Fructose-1,6-bisphosphatase class 1, gene fbp (Ppha_2207), UniProt B4SDN7, EC 3.1.3.11
  beta-D-fructose 1,6-bisphosphate + H2O = beta-D-fructose 6-phosphate + phosphate [RHEA:11064]
  Cofactors: Mg(2+)
  Location: Cytoplasm
  Evidence for the pathway: by sequence model
